The proposed point at which dFdC metabolism interacts with the Kennedy pathway that converts choline to phosphatidylcholine, resulting in formation of GdPC, and the impact of linoleate on that reaction
Gemcitabine diphosphate choline is a major metabolite linked to the Kennedy pathway in pancreatic cancer models in vivo. T E Bapiro, et al. Br J Cancer. 2014 Jul 15;111(2):318-325. PMC4102943, F6

Possible Homo sapiens genes, matched automatically to the figure's text: NHS, DCK, CDA
